OptFlux repository model iAbaylyiV4: superpathway of salicylate degradation
Organism: Acinetobacter baylyi ADP1
1 reaction and 2 genes.
The model file names no subsystems; reactions are grouped by the subsystem or pathway that their identifiers have in BiGG, VMH, KEGG or MetaCyc, so a group may be only a fragment of its pathway.

- o2 + nadh + salicylate → co2 + nad + catechol + h2o in the cytosol. salicylate 1-monooxygenase, encoded by ACIAD_RS04530 or salA.

Genes: ACIAD_RS04530, salA